EC 1.3.1.54: precorrin-6A reductase

Reaction catalysed:
- precorrin-6B + NADP(+) = precorrin-6A + NADPH + 2 H(+)
Other names: precorrin-6X reductase; precorrin-6Y:NADP(+) oxidoreductase
Comments:
- The enzyme, which participates in the aerobic (late cobalt insertion) pathway of adenosylcobalamin biosynthesis, catalyzes the reduction of the double bond between C-18 and C-19 of precorrin-6A.
- See EC 1.3.1.106 for the corresponding enzyme that participates in the anaerobic cobalamin biosynthesis pathway.
Class: Oxidoreductases (EC 1.-.-.-) > Acting on the CH-CH group of donors (EC 1.3.-.-) > With NAD(+) or NADP(+) as acceptor (EC 1.3.1.-)
Rhea reactions: precorrin-6B + NADP(+) = precorrin-6A + NADPH + 2 H(+) (RHEA:23408)
Pathways recorded on its proteins:
- Cofactor biosynthesis; adenosylcobalamin biosynthesis; cob(II)yrinate a,c-diamide from precorrin-2 (aerobic route) (5)

Swiss-Prot proteins (5 in 5 organisms):
- Mycobacterium tuberculosis (strain ATCC 25618 / H37Rv): cobK (P9WP89)
- Mycobacterium tuberculosis (strain CDC 1551 / Oshkosh): cobK (P9WP88)
- Rhodobacter capsulatus (strain ATCC BAA-309 / NBRC 16581 / SB1003): cobK (O68098)
- Rhodococcus erythropolis (Arthrobacter picolinophilus): cobK (Q53139)
- Sinorhizobium sp: cobK (P21920)
